# Short-chain specific acyl-CoA dehydrogenase, mitochondrial (gene ACADS, UniProt P16219, HMDBP00103, locus 12q24.31); also called Butyryl-CoA dehydrogenase, SCAD

Organism: Homo sapiens
EC: 1.3.8.1
Location: Mitochondrion matrix
General function: Involved in acyl-CoA dehydrogenase activity
Domains: Acyl-CoA_dh_1 (PF00441), Acyl-CoA_dh_M (PF02770), Acyl-CoA_dh_N (PF02771)

## Reactions
Butyryl-CoA+electron-transfer flavoprotein = Crotonoyl-CoA+reduced electron-transfer flavoprotein (experimental data)
reaction R01171 (experimental data)
reaction R01175 (experimental data)
Isobutyryl-CoA+Acceptor = Methacrylyl-CoA+Reduced acceptor (experimental data; R02661)
2-Methylbutyryl-CoA+Acceptor = Tiglyl-CoA+Reduced acceptor (experimental data; R03172)
reaction R04751 (experimental data)

## Pathways
2-Methyl-3-Hydroxybutryl CoA Dehydrogenase Deficiency (SMP00137); 3-Hydroxy-3-Methylglutaryl-CoA Lyase Deficiency (SMP00138); 3-hydroxyisobutyric acid dehydrogenase deficiency (SMP00521); 3-hydroxyisobutyric aciduria (SMP00522); 3-Methylcrotonyl Coa Carboxylase Deficiency Type I (SMP00237); 3-Methylglutaconic Aciduria Type I (SMP00139); 3-Methylglutaconic Aciduria Type III (SMP00140); 3-Methylglutaconic Aciduria Type IV (SMP00141); Beta-Ketothiolase Deficiency (SMP00173); Butanoate metabolism (map00650); Butyrate Metabolism (SMP00073); Carnitine palmitoyl transferase deficiency (I) (SMP00538); Carnitine palmitoyl transferase deficiency (II) (SMP00541); Ethylmalonic Encephalopathy (SMP00181); Fatty acid Metabolism (SMP00051); fatty acid metabolism; Glutaric Aciduria Type I (SMP00185); Isobutyryl-coa dehydrogenase deficiency (SMP00523); Isovaleric acidemia (SMP00524); Isovaleric Aciduria (SMP00238); Long chain acyl-CoA dehydrogenase deficiency (LCAD) (SMP00539); Maple Syrup Urine Disease (SMP00199); Medium chain acyl-coa dehydrogenase deficiency (MCAD) (SMP00542); Methylmalonate Semialdehyde Dehydrogenase Deficiency (SMP00384); Methylmalonic Aciduria (SMP00200); Mitochondrial Beta-Oxidation of Short Chain Saturated Fatty Acids (SMP00480); mitochondrial fatty acid beta-oxidation; Propionic Acidemia (SMP00236); Short Chain Acyl CoA Dehydrogenase Deficiency (SCAD Deficiency) (SMP00235); Short-chain 3-hydroxyacyl-CoA dehydrogenase deficiency (SCHAD) (SMP00568); Trifunctional protein deficiency (SMP00545); Valine, leucine and isoleucine degradation (map00280); Valine, leucine and isoleucine degradation (map00280); Very-long-chain acyl coa dehydrogenase deficiency (VLCAD) (SMP00540)

## Associated metabolites
Crotonoyl-CoA; Butyryl-CoA; trans-2-Hexenoyl-CoA; Hexanoyl-CoA; Isobutyryl-CoA; Methacrylyl-CoA; FAD; NAD; FADH; NADH; Tiglyl-CoA; Palmityl-CoA; Heptadecanoyl CoA; Stearoyl-CoA; Eicosanoyl-CoA; Acetyl-CoA; Propionyl-CoA; Pentanoyl-CoA; Heptanoyl-CoA; Octanoyl-CoA; Nonanoyl-CoA; Decanoyl-CoA (n-C10:0CoA); Undecanoyl-CoA; Lauroyl-CoA; Tetracosanoyl-CoA; Glutaconyl-CoA; (2E)-Octenoyl-CoA; (2E)-Decenoyl-CoA; (2E)-Tetradecenoyl-CoA; 3Z-dodecenoyl-CoA; (2E)-Dodecenoyl-CoA; 2-Methylhexanoyl-CoA; Isovaleryl-CoA; Pristanoyl-CoA; 2-Methylbutyryl-CoA; Acrylyl-CoA; (2E)-Hexadecenoyl-CoA; trans-Octadec-2-enoyl-CoA; Hydrogen Ion

## Gene Ontology
Biological process: butyrate catabolic process; fatty acid beta-oxidation; fatty acid beta-oxidation using acyl-CoA dehydrogenase; protein homotetramerization; response to glucocorticoid stimulus; response to starvation
Cellular component: mitochondrial matrix
Function: oxidoreductase activity; fad or fadh2 binding; adenyl nucleotide binding; acyl-coa dehydrogenase activity; purine nucleoside binding; nucleoside binding; catalytic activity; binding; oxidoreductase activity, acting on the ch-ch group of donors
Molecular function: acyl-CoA dehydrogenase activity; flavin adenine dinucleotide binding; fatty-acyl-CoA binding; butyryl-CoA dehydrogenase activity
Process: metabolic process; oxidation reduction

## References
PMID 15489334, PMID 1286669, PMID 2565344, PMID 9383286, PMID 1692038, PMID 9499414, PMID 11134486